XK (X-linked Kx blood group (McLeod syndrome))
Signalling relations curated in SPIKE. Organism: Homo sapiens.

- Interacts with: KEL (IP) [PMID 16189514]